Kinetic measurements of one enzymatic reaction
Cupriavidus necator: (R,R)-butanediol dehydrogenase (EC 1.1.1.4).
  - forward direction; rate law Michaelis-Menten; pH 9.2, 30 °C; concentration(unknown compound) 7e-05 to 0.0002 mg/ml, Km(erythro-2,3-Butanediol) 0.0182 M
  - forward direction; rate law Michaelis-Menten; pH 9.2, 30 °C; Km(NAD+) 0.000138 M, concentration(unknown compound) 7e-05 to 0.0002 mg/ml

Reaction: NAD+ + erythro-2,3-Butanediol <-> NADH + H+ + Acetoin (SABIO-RK)